MNXR196132: 5-fluorouridine:phosphate alpha-D-ribosyltransferase

Reaction: alpha-D-ribose 1-phosphate (MNXM1103205) + 5-FU (MNXM1368742) = 5-fluorouridine (MNXM6921) + phosphate (MNXM9)
Mass and charge balanced.
EC numbers: 2.4.2.3 (uridine phosphorylase)

The same reaction in each source database:
- ModelSEED rxn11757 (5-fluorouridine:phosphate alpha-D-ribosyltransferase; R08229): Ribose 1-phosphate + 5-FU = Phosphate + 5-Fluorouridine
